Rab5c (MGI:MGI:105306)
Organism: Mus musculus
Type: Gene Ontology causal activity model

Annotated activities:
- Rab5c has GTPase activity [author statement supported by traceable reference: PMID 7789520]
- Rab5c acts causally upstream of or within endosome organization [direct assay: PMID 7789520]
- Rab5c acts causally upstream of or within regulation of endocytosis [direct assay: PMID 7789520]
- Rab5c has protein binding; input Rbsn [physical interaction: PMID 20534488]
- Rab5c has protein binding; input Eea1 [physical interaction: PMID 20534488]
Other statements:
- Rab5c (located in endocytic vesicle) [direct assay: PMID 7789520]